A KEGG module

Reaction steps:
(1) Nicotinate => 6-Hydroxynicotinate. Nicotinate + H2O + 2 Ferricytochrome <=> 6-Hydroxynicotinate + 2 Ferrocytochrome + 2 H+ (R09473, EC 1.17.2.1); catalysed by nicotinate dehydrogenase subunit A (nicA, K18029), nicotinate dehydrogenase subunit B (nicB, K18030).
(2) 6-Hydroxynicotinate => 2,5-Dihydroxypyridine. 6-Hydroxynicotinate + NADH + Oxygen + H+ <=> 2,5-Dihydroxypyridine + NAD+ + CO2 + H2O (R08764, EC 1.14.13.114); catalysed by 6-hydroxynicotinate 3-monooxygenase (nicC, K14974).
(3) 2,5-Dihydroxypyridine => N-Formylmaleamic acid. 2,5-Dihydroxypyridine + Oxygen <=> N-Formylmaleamic acid (R09125, EC 1.13.11.9); catalysed by 2,5-dihydroxypyridine 5,6-dioxygenase (nicX, K18028).
(4) N-Formylmaleamic acid => Maleamate. N-Formylmaleamic acid + H2O <=> Maleamate + Formate (R09126, EC 3.5.1.106); catalysed by N-formylmaleamate deformylase (nicD, K15357).
(5) Maleamate => Maleic acid. Maleic acid + Ammonia <=> Maleamate + H2O (R03540, EC 3.5.1.107); catalysed by maleamate amidohydrolase (nicF, K13995).
(6) Maleic acid => Fumarate. Maleic acid <=> Fumarate (R01087, EC 5.2.1.1); catalysed by maleate isomerase (nicE, maiA, K01799).

Required orthologs, block by block:
(1) complex of nicotinate dehydrogenase subunit A (nicA, K18029) + nicotinate dehydrogenase subunit B (nicB, K18030)
(2) 6-hydroxynicotinate 3-monooxygenase (nicC, K14974)
(3) 2,5-dihydroxypyridine 5,6-dioxygenase (nicX, K18028)
(4) N-formylmaleamate deformylase (nicD, K15357)
(5) maleamate amidohydrolase (nicF, K13995)
(6) maleate isomerase (nicE, maiA, K01799)

Logical definition:
K18029+K18030 K14974 K18028 K15357 K13995 K01799

Organisms with the complete set:
227 genomes: Bacteria 227
Including Serratia marcescens SM39, Serratia marcescens subsp. marcescens Db11, Serratia marcescens WW4, Serratia proteamaculans, Serratia plymuthica AS9, Serratia plymuthica 4Rx13

This module is Nicotinate degradation, nicotinate => fumarate.
KEGG module M00622
Class: Pathway modules > Metabolism of cofactors and vitamins > Cofactor and vitamin metabolism

Pathways:
Nicotinate and nicotinamide metabolism (map00760)
Metabolic pathways (map01100)
Microbial metabolism in diverse environments (map01120)

References:
Jimenez JI et al. Deciphering the genetic determinants for aerobic nicotinic acid degradation: the nic cluster from Pseudomonas putida KT2440. Proc Natl Acad Sci U S A 105:11329-34 (2008) doi:10.1073/pnas.0802273105
